Enzyme Inhibitors (part 2 of 9)
Homo sapiens, Comparative Toxicogenomics Database, MeSH D004791

- [Enzyme Inhibitors results in decreased activity of OGA protein] which results in increased O-linked glycosylation of CCDC59 protein (PMID 23301498)
- [Enzyme Inhibitors results in decreased activity of OGA protein] which results in increased O-linked glycosylation of CCDC6 protein (PMID 23301498)
- [Enzyme Inhibitors results in decreased activity of OGA protein] which results in increased O-linked glycosylation of CCDC86 protein (PMID 23301498)
- [Enzyme Inhibitors results in decreased activity of OGA protein] which results in increased O-linked glycosylation of CCDC88A protein (PMID 23301498)
- [Enzyme Inhibitors results in decreased activity of OGA protein] which results in increased O-linked glycosylation of CCS protein (PMID 23301498)
- [Enzyme Inhibitors results in decreased activity of OGA protein] which results in increased O-linked glycosylation of CCT2 protein (PMID 23301498)
- [Enzyme Inhibitors results in decreased activity of OGA protein] which results in increased O-linked glycosylation of CCT3 protein (PMID 23301498)
- [Enzyme Inhibitors results in decreased activity of OGA protein] which results in increased O-linked glycosylation of CCT4 protein (PMID 23301498)
- [Enzyme Inhibitors results in decreased activity of OGA protein] which results in increased O-linked glycosylation of CCT5 protein (PMID 23301498)
- [Enzyme Inhibitors results in decreased activity of OGA protein] which results in increased O-linked glycosylation of CCT7 protein (PMID 23301498)
- [Enzyme Inhibitors results in decreased activity of OGA protein] which results in increased O-linked glycosylation of CCT8 protein (PMID 23301498)
- [Enzyme Inhibitors results in decreased activity of OGA protein] which results in increased O-linked glycosylation of CD2AP protein (PMID 23301498)
- [Enzyme Inhibitors results in decreased activity of OGA protein] which results in increased O-linked glycosylation of CD2BP2 protein (PMID 23301498)
- [Enzyme Inhibitors results in decreased activity of OGA protein] which results in increased O-linked glycosylation of CD44 protein (PMID 23301498)
- [Enzyme Inhibitors results in decreased activity of OGA protein] which results in increased O-linked glycosylation of CDAN1 protein (PMID 23301498)
- [Enzyme Inhibitors results in decreased activity of OGA protein] which results in increased O-linked glycosylation of CDC37 protein (PMID 23301498)
- [Enzyme Inhibitors results in decreased activity of OGA protein] which results in increased O-linked glycosylation of CDC5L protein (PMID 23301498)
- [Enzyme Inhibitors results in decreased activity of OGA protein] which results in increased O-linked glycosylation of CDC73 protein (PMID 23301498)
- [Enzyme Inhibitors results in decreased activity of OGA protein] which results in increased O-linked glycosylation of CDK4 protein (PMID 23301498)
- [Enzyme Inhibitors results in decreased activity of OGA protein] which results in increased O-linked glycosylation of CDK6 protein (PMID 23301498)
- [Enzyme Inhibitors results in decreased activity of OGA protein] which results in increased O-linked glycosylation of CDK9 protein (PMID 23301498)
- [Enzyme Inhibitors results in decreased activity of OGA protein] which results in increased O-linked glycosylation of CELF1 protein (PMID 23301498)
- [Enzyme Inhibitors results in decreased activity of OGA protein] which results in increased O-linked glycosylation of CELP protein (PMID 23301498)
- [Enzyme Inhibitors results in decreased activity of OGA protein] which results in increased O-linked glycosylation of CEP170 protein (PMID 23301498)
- [Enzyme Inhibitors results in decreased activity of OGA protein] which results in increased O-linked glycosylation of CEP44 protein (PMID 23301498)
- [Enzyme Inhibitors results in decreased activity of OGA protein] which results in increased O-linked glycosylation of CEP55 protein (PMID 23301498)
- [Enzyme Inhibitors results in decreased activity of OGA protein] which results in increased O-linked glycosylation of CFL1 protein (PMID 23301498)
- [Enzyme Inhibitors results in decreased activity of OGA protein] which results in increased O-linked glycosylation of CGGBP1 protein (PMID 23301498)
- [Enzyme Inhibitors results in decreased activity of OGA protein] which results in increased O-linked glycosylation of CHAC2 protein (PMID 23301498)
- [Enzyme Inhibitors results in decreased activity of OGA protein] which results in increased O-linked glycosylation of CHAF1A protein (PMID 23301498)
- [Enzyme Inhibitors results in decreased activity of OGA protein] which results in increased O-linked glycosylation of CHAMP1 protein (PMID 23301498)
- [Enzyme Inhibitors results in decreased activity of OGA protein] which results in increased O-linked glycosylation of CHCHD3 protein (PMID 23301498)
- [Enzyme Inhibitors results in decreased activity of OGA protein] which results in increased O-linked glycosylation of CHCHD4 protein (PMID 23301498)
- [Enzyme Inhibitors results in decreased activity of OGA protein] which results in increased O-linked glycosylation of CHD4 protein (PMID 23301498)
- [Enzyme Inhibitors results in decreased activity of OGA protein] which results in increased O-linked glycosylation of CHERP protein (PMID 23301498)
- [Enzyme Inhibitors results in decreased activity of OGA protein] which results in increased O-linked glycosylation of CHLSN protein (PMID 23301498)
- [Enzyme Inhibitors results in decreased activity of OGA protein] which results in increased O-linked glycosylation of CHMP1A protein (PMID 23301498)
- [Enzyme Inhibitors results in decreased activity of OGA protein] which results in increased O-linked glycosylation of CHMP5 protein (PMID 23301498)
- [Enzyme Inhibitors results in decreased activity of OGA protein] which results in increased O-linked glycosylation of CHORDC1 protein (PMID 23301498)
- [Enzyme Inhibitors results in decreased activity of OGA protein] which results in increased O-linked glycosylation of CHURC1-FNTB protein (PMID 23301498)
- [Enzyme Inhibitors results in decreased activity of OGA protein] which results in increased O-linked glycosylation of CIP2A protein (PMID 23301498)
- [Enzyme Inhibitors results in decreased activity of OGA protein] which results in increased O-linked glycosylation of CISD2 protein (PMID 23301498)
- [Enzyme Inhibitors results in decreased activity of OGA protein] which results in increased O-linked glycosylation of CIZ1 protein (PMID 23301498)
- [Enzyme Inhibitors results in decreased activity of OGA protein] which results in increased O-linked glycosylation of CKAP2 protein (PMID 23301498)
- [Enzyme Inhibitors results in decreased activity of OGA protein] which results in increased O-linked glycosylation of CKAP5 protein (PMID 23301498)
- [Enzyme Inhibitors results in decreased activity of OGA protein] which results in increased O-linked glycosylation of CKB protein (PMID 23301498)
- [Enzyme Inhibitors results in decreased activity of OGA protein] which results in increased O-linked glycosylation of CLASP1 protein (PMID 23301498)
- [Enzyme Inhibitors results in decreased activity of OGA protein] which results in increased O-linked glycosylation of CLASP2 protein (PMID 23301498)
- [Enzyme Inhibitors results in decreased activity of OGA protein] which results in increased O-linked glycosylation of CLEC18B protein (PMID 23301498)
- [Enzyme Inhibitors results in decreased activity of OGA protein] which results in increased O-linked glycosylation of CLIC1 protein (PMID 23301498)
- [Enzyme Inhibitors results in decreased activity of OGA protein] which results in increased O-linked glycosylation of CLIC4 protein (PMID 23301498)
- [Enzyme Inhibitors results in decreased activity of OGA protein] which results in increased O-linked glycosylation of CLINT1 protein (PMID 23301498)
- [Enzyme Inhibitors results in decreased activity of OGA protein] which results in increased O-linked glycosylation of CLNS1A protein (PMID 23301498)
- [Enzyme Inhibitors results in decreased activity of OGA protein] which results in increased O-linked glycosylation of CLTB protein (PMID 23301498)
- [Enzyme Inhibitors results in decreased activity of OGA protein] which results in increased O-linked glycosylation of CLTC protein (PMID 23301498)
- [Enzyme Inhibitors results in decreased activity of OGA protein] which results in increased O-linked glycosylation of CMBL protein (PMID 23301498)
- [Enzyme Inhibitors results in decreased activity of OGA protein] which results in increased O-linked glycosylation of CNBP protein (PMID 23301498)
- [Enzyme Inhibitors results in decreased activity of OGA protein] which results in increased O-linked glycosylation of CNN2 protein (PMID 23301498)
- [Enzyme Inhibitors results in decreased activity of OGA protein] which results in increased O-linked glycosylation of CNN3 protein (PMID 23301498)
- [Enzyme Inhibitors results in decreased activity of OGA protein] which results in increased O-linked glycosylation of CNOT1 protein (PMID 23301498)
- [Enzyme Inhibitors results in decreased activity of OGA protein] which results in increased O-linked glycosylation of CNOT10 protein (PMID 23301498)
- [Enzyme Inhibitors results in decreased activity of OGA protein] which results in increased O-linked glycosylation of CNOT2 protein (PMID 23301498)
- [Enzyme Inhibitors results in decreased activity of OGA protein] which results in increased O-linked glycosylation of CNST protein (PMID 23301498)
- [Enzyme Inhibitors results in decreased activity of OGA protein] which results in increased O-linked glycosylation of COA7 protein (PMID 23301498)
- [Enzyme Inhibitors results in decreased activity of OGA protein] which results in increased O-linked glycosylation of COASY protein (PMID 23301498)
- [Enzyme Inhibitors results in decreased activity of OGA protein] which results in increased O-linked glycosylation of COIL protein (PMID 23301498)
- [Enzyme Inhibitors results in decreased activity of OGA protein] which results in increased O-linked glycosylation of COMMD6 protein (PMID 23301498)
- [Enzyme Inhibitors results in decreased activity of OGA protein] which results in increased O-linked glycosylation of COPB1 protein (PMID 23301498)
- [Enzyme Inhibitors results in decreased activity of OGA protein] which results in increased O-linked glycosylation of COPG1 protein (PMID 23301498)
- [Enzyme Inhibitors results in decreased activity of OGA protein] which results in increased O-linked glycosylation of COPS2 protein (PMID 23301498)
- [Enzyme Inhibitors results in decreased activity of OGA protein] which results in increased O-linked glycosylation of COPS7A protein (PMID 23301498)
- [Enzyme Inhibitors results in decreased activity of OGA protein] which results in increased O-linked glycosylation of COPS7B protein (PMID 23301498)
- [Enzyme Inhibitors results in decreased activity of OGA protein] which results in increased O-linked glycosylation of CORO1C protein (PMID 23301498)
- [Enzyme Inhibitors results in decreased activity of OGA protein] which results in increased O-linked glycosylation of CORO7 protein (PMID 23301498)
- [Enzyme Inhibitors results in decreased activity of OGA protein] which results in increased O-linked glycosylation of COX17 protein (PMID 23301498)
- [Enzyme Inhibitors results in decreased activity of OGA protein] which results in increased O-linked glycosylation of COXFA4L2 protein (PMID 23301498)
- [Enzyme Inhibitors results in decreased activity of OGA protein] which results in increased O-linked glycosylation of CPLX3 protein (PMID 23301498)
- [Enzyme Inhibitors results in decreased activity of OGA protein] which results in increased O-linked glycosylation of CPNE1 protein (PMID 23301498)
- [Enzyme Inhibitors results in decreased activity of OGA protein] which results in increased O-linked glycosylation of CPNE3 protein (PMID 23301498)
- [Enzyme Inhibitors results in decreased activity of OGA protein] which results in increased O-linked glycosylation of CPOX protein (PMID 23301498)
- [Enzyme Inhibitors results in decreased activity of OGA protein] which results in increased O-linked glycosylation of CPPED1 protein (PMID 23301498)
- [Enzyme Inhibitors results in decreased activity of OGA protein] which results in increased O-linked glycosylation of CPSF3 protein (PMID 23301498)
- [Enzyme Inhibitors results in decreased activity of OGA protein] which results in increased O-linked glycosylation of CREB1 protein (PMID 23301498)
- [Enzyme Inhibitors results in decreased activity of OGA protein] which results in increased O-linked glycosylation of CREB5 protein (PMID 23301498)
- [Enzyme Inhibitors results in decreased activity of OGA protein] which results in increased O-linked glycosylation of CRKL protein (PMID 23301498)
- [Enzyme Inhibitors results in decreased activity of OGA protein] which results in increased O-linked glycosylation of CRTC2 protein (PMID 23301498)
- [Enzyme Inhibitors results in decreased activity of OGA protein] which results in increased O-linked glycosylation of CS protein (PMID 23301498)
- [Enzyme Inhibitors results in decreased activity of OGA protein] which results in increased O-linked glycosylation of CSDE1 protein (PMID 23301498)
- [Enzyme Inhibitors results in decreased activity of OGA protein] which results in increased O-linked glycosylation of CSE1L protein (PMID 23301498)
- Enzyme Inhibitors inhibits the reaction [CSF1 protein promotes the reaction [Lipopolysaccharides results in increased chemical synthesis of Nitric Oxide]] (PMID 8193360)
- Enzyme Inhibitors inhibits the reaction [Lipopolysaccharides results in decreased susceptibility to CSF1 protein] (PMID 8193360)
- Enzyme Inhibitors inhibits the reaction [Nitric Oxide results in decreased activity of CSF1 protein] (PMID 8193360)
- [Enzyme Inhibitors results in decreased activity of OGA protein] which results in increased O-linked glycosylation of CSK protein (PMID 23301498)
- [Enzyme Inhibitors results in decreased activity of OGA protein] which results in increased O-linked glycosylation of CSNK2A1 protein (PMID 23301498)
- [Enzyme Inhibitors results in decreased activity of OGA protein] which results in increased O-linked glycosylation of CSTB protein (PMID 23301498)
- [Enzyme Inhibitors results in decreased activity of OGA protein] which results in increased O-linked glycosylation of CSTF1 protein (PMID 23301498)
- [Enzyme Inhibitors results in decreased activity of OGA protein] which results in increased O-linked glycosylation of CSTF2 protein (PMID 23301498)
- [Enzyme Inhibitors results in decreased activity of OGA protein] which results in increased O-linked glycosylation of CSTF2T protein (PMID 23301498)
- [Enzyme Inhibitors results in decreased activity of OGA protein] which results in increased O-linked glycosylation of CTBP2 protein (PMID 23301498)
- [Enzyme Inhibitors results in decreased activity of OGA protein] which results in increased O-linked glycosylation of CTNND1 protein (PMID 23301498)
- [Enzyme Inhibitors results in decreased activity of OGA protein] which results in increased O-linked glycosylation of CTPS1 protein (PMID 23301498)
- [Enzyme Inhibitors results in decreased activity of OGA protein] which results in increased O-linked glycosylation of CTTN protein (PMID 23301498)
- [Enzyme Inhibitors results in decreased activity of OGA protein] which results in increased O-linked glycosylation of CUTC protein (PMID 23301498)
- [Enzyme Inhibitors results in decreased activity of OGA protein] which results in increased O-linked glycosylation of CWF19L1 protein (PMID 23301498)
- [Enzyme Inhibitors results in decreased activity of OGA protein] which results in increased O-linked glycosylation of CYB5B protein (PMID 23301498)
- [Enzyme Inhibitors results in decreased activity of OGA protein] which results in increased O-linked glycosylation of CYFIP1 protein (PMID 23301498)
- [Enzyme Inhibitors results in decreased activity of OGA protein] which results in increased O-linked glycosylation of CYRIB protein (PMID 23301498)
- [Enzyme Inhibitors results in decreased activity of OGA protein] which results in increased O-linked glycosylation of DAXX protein (PMID 23301498)
- [Enzyme Inhibitors results in decreased activity of OGA protein] which results in increased O-linked glycosylation of DAZAP1 protein (PMID 23301498)
- [Enzyme Inhibitors results in decreased activity of OGA protein] which results in increased O-linked glycosylation of DBN1 protein (PMID 23301498)
- [Enzyme Inhibitors results in decreased activity of OGA protein] which results in increased O-linked glycosylation of DBNL protein (PMID 23301498)
- [Enzyme Inhibitors results in decreased activity of OGA protein] which results in increased O-linked glycosylation of DBR1 protein (PMID 23301498)
- [Enzyme Inhibitors results in decreased activity of OGA protein] which results in increased O-linked glycosylation of DCAF7 protein (PMID 23301498)
- [Enzyme Inhibitors results in decreased activity of OGA protein] which results in increased O-linked glycosylation of DCD protein (PMID 23301498)
- [Enzyme Inhibitors results in decreased activity of OGA protein] which results in increased O-linked glycosylation of DCP1A protein (PMID 23301498)
- [Enzyme Inhibitors results in decreased activity of OGA protein] which results in increased O-linked glycosylation of DCP1B protein (PMID 23301498)
- [Enzyme Inhibitors results in decreased activity of OGA protein] which results in increased O-linked glycosylation of DCTD protein (PMID 23301498)
- [Enzyme Inhibitors results in decreased activity of OGA protein] which results in increased O-linked glycosylation of DCTN2 protein (PMID 23301498)
- [Enzyme Inhibitors results in decreased activity of OGA protein] which results in increased O-linked glycosylation of DCTN4 protein (PMID 23301498)
- [Enzyme Inhibitors results in decreased activity of OGA protein] which results in increased O-linked glycosylation of DCTPP1 protein (PMID 23301498)
- [Enzyme Inhibitors results in decreased activity of OGA protein] which results in increased O-linked glycosylation of DCUN1D5 protein (PMID 23301498)
- [Enzyme Inhibitors results in decreased activity of OGA protein] which results in increased O-linked glycosylation of DDT protein (PMID 23301498)
- [Enzyme Inhibitors results in decreased activity of OGA protein] which results in increased O-linked glycosylation of DDX1 protein (PMID 23301498)
- [Enzyme Inhibitors results in decreased activity of OGA protein] which results in increased O-linked glycosylation of DDX17 protein (PMID 23301498)
- [Enzyme Inhibitors results in decreased activity of OGA protein] which results in increased O-linked glycosylation of DDX18 protein (PMID 23301498)
- [Enzyme Inhibitors results in decreased activity of OGA protein] which results in increased O-linked glycosylation of DDX20 protein (PMID 23301498)
- [Enzyme Inhibitors results in decreased activity of OGA protein] which results in increased O-linked glycosylation of DDX21 protein (PMID 23301498)
- [Enzyme Inhibitors results in decreased activity of OGA protein] which results in increased O-linked glycosylation of DDX31 protein (PMID 23301498)
- [Enzyme Inhibitors results in decreased activity of OGA protein] which results in increased O-linked glycosylation of DDX39B protein (PMID 23301498)
- [Enzyme Inhibitors results in decreased activity of OGA protein] which results in increased O-linked glycosylation of DDX3X protein (PMID 23301498)
- [Enzyme Inhibitors results in decreased activity of OGA protein] which results in increased O-linked glycosylation of DDX46 protein (PMID 23301498)
- [Enzyme Inhibitors results in decreased activity of OGA protein] which results in increased O-linked glycosylation of DDX5 protein (PMID 23301498)
- [Enzyme Inhibitors results in decreased activity of OGA protein] which results in increased O-linked glycosylation of DDX51 protein (PMID 23301498)
- [Enzyme Inhibitors results in decreased activity of OGA protein] which results in increased O-linked glycosylation of DDX52 protein (PMID 23301498)
- [Enzyme Inhibitors results in decreased activity of OGA protein] which results in increased O-linked glycosylation of DDX54 protein (PMID 23301498)
- [Enzyme Inhibitors results in decreased activity of OGA protein] which results in increased O-linked glycosylation of DDX59 protein (PMID 23301498)
- [Enzyme Inhibitors results in decreased activity of OGA protein] which results in increased O-linked glycosylation of DDX6 protein (PMID 23301498)
- [Enzyme Inhibitors results in decreased activity of OGA protein] which results in increased O-linked glycosylation of DEK protein (PMID 23301498)
- [Enzyme Inhibitors results in decreased activity of OGA protein] which results in increased O-linked glycosylation of DENR protein (PMID 23301498)
- [Enzyme Inhibitors results in decreased activity of OGA protein] which results in increased O-linked glycosylation of DFFA protein (PMID 23301498)
- [Enzyme Inhibitors results in decreased activity of OGA protein] which results in increased O-linked glycosylation of DGCR8 protein (PMID 23301498)
- [Enzyme Inhibitors results in decreased activity of OGA protein] which results in increased O-linked glycosylation of DHX15 protein (PMID 23301498)
- [Enzyme Inhibitors results in decreased activity of OGA protein] which results in increased O-linked glycosylation of DHX30 protein (PMID 23301498)
- [Enzyme Inhibitors results in decreased activity of OGA protein] which results in increased O-linked glycosylation of DHX57 protein (PMID 23301498)
- [Enzyme Inhibitors results in decreased activity of OGA protein] which results in increased O-linked glycosylation of DHX9 protein (PMID 23301498)
- [Enzyme Inhibitors results in decreased activity of OGA protein] which results in increased O-linked glycosylation of DIAPH1 protein (PMID 23301498)
- [Enzyme Inhibitors results in decreased activity of OGA protein] which results in increased O-linked glycosylation of DIAPH3 protein (PMID 23301498)
- [Enzyme Inhibitors results in decreased activity of OGA protein] which results in increased O-linked glycosylation of DICER1 protein (PMID 23301498)
- [Enzyme Inhibitors results in decreased activity of OGA protein] which results in increased O-linked glycosylation of DIDO1 protein (PMID 23301498)
- [Enzyme Inhibitors results in decreased activity of OGA protein] which results in increased O-linked glycosylation of DIS3 protein (PMID 23301498)
- [Enzyme Inhibitors results in decreased activity of OGA protein] which results in increased O-linked glycosylation of DLAT protein (PMID 23301498)
- [Enzyme Inhibitors results in decreased activity of OGA protein] which results in increased O-linked glycosylation of DLD protein (PMID 23301498)
- [Enzyme Inhibitors results in decreased activity of OGA protein] which results in increased O-linked glycosylation of DLX6 protein (PMID 23301498)
- [Enzyme Inhibitors results in decreased activity of OGA protein] which results in increased O-linked glycosylation of DNAJA1 protein (PMID 23301498)
- [Enzyme Inhibitors results in decreased activity of OGA protein] which results in increased O-linked glycosylation of DNAJB11 protein (PMID 23301498)
- [Enzyme Inhibitors results in decreased activity of OGA protein] which results in increased O-linked glycosylation of DNAJC2 protein (PMID 23301498)
- [Enzyme Inhibitors results in decreased activity of OGA protein] which results in increased O-linked glycosylation of DNAJC7 protein (PMID 23301498)
- [Enzyme Inhibitors results in decreased activity of OGA protein] which results in increased O-linked glycosylation of DNAJC9 protein (PMID 23301498)
- [Enzyme Inhibitors results in decreased activity of OGA protein] which results in increased O-linked glycosylation of DNM1L protein (PMID 23301498)
- [Enzyme Inhibitors results in decreased activity of OGA protein] which results in increased O-linked glycosylation of DNMT1 protein (PMID 23301498)
- [Enzyme Inhibitors results in decreased activity of OGA protein] which results in increased O-linked glycosylation of DNTTIP2 protein (PMID 23301498)
- [Enzyme Inhibitors results in decreased activity of OGA protein] which results in increased O-linked glycosylation of DOCK7 protein (PMID 23301498)
- [Enzyme Inhibitors results in decreased activity of OGA protein] which results in increased O-linked glycosylation of DPH1 protein (PMID 23301498)
- [Enzyme Inhibitors results in decreased activity of OGA protein] which results in increased O-linked glycosylation of DPH2 protein (PMID 23301498)
- [Enzyme Inhibitors results in decreased activity of OGA protein] which results in increased O-linked glycosylation of DPYSL3 protein (PMID 23301498)
- [Enzyme Inhibitors results in decreased activity of OGA protein] which results in increased O-linked glycosylation of DR1 protein (PMID 23301498)
- [Enzyme Inhibitors results in decreased activity of OGA protein] which results in increased O-linked glycosylation of DRG1 protein (PMID 23301498)
- [Enzyme Inhibitors results in decreased activity of OGA protein] which results in increased O-linked glycosylation of DSN1 protein (PMID 23301498)
- [Enzyme Inhibitors results in decreased activity of OGA protein] which results in increased O-linked glycosylation of DSP protein (PMID 23301498)
- [Enzyme Inhibitors results in decreased activity of OGA protein] which results in increased O-linked glycosylation of DSTN protein (PMID 23301498)
- [Enzyme Inhibitors results in decreased activity of OGA protein] which results in increased O-linked glycosylation of DTNB protein (PMID 23301498)
- [Enzyme Inhibitors results in decreased activity of OGA protein] which results in increased O-linked glycosylation of DTNBP1 protein (PMID 23301498)
- [Enzyme Inhibitors results in decreased activity of OGA protein] which results in increased O-linked glycosylation of DUS3L protein (PMID 23301498)
- [Enzyme Inhibitors results in decreased activity of OGA protein] which results in increased O-linked glycosylation of DUT protein (PMID 23301498)
- [Enzyme Inhibitors results in decreased activity of OGA protein] which results in increased O-linked glycosylation of DYNC1H1 protein (PMID 23301498)
- [Enzyme Inhibitors results in decreased activity of OGA protein] which results in increased O-linked glycosylation of DYNC1LI1 protein (PMID 23301498)
- [Enzyme Inhibitors results in decreased activity of OGA protein] which results in increased O-linked glycosylation of DYNC1LI2 protein (PMID 23301498)
- [Enzyme Inhibitors results in decreased activity of OGA protein] which results in increased O-linked glycosylation of DYNLL1 protein (PMID 23301498)
- [Enzyme Inhibitors results in decreased activity of OGA protein] which results in increased O-linked glycosylation of DYRK1A protein (PMID 23301498)
- [Enzyme Inhibitors results in decreased activity of OGA protein] which results in increased O-linked glycosylation of ECPAS protein (PMID 23301498)
- [Enzyme Inhibitors results in decreased activity of OGA protein] which results in increased O-linked glycosylation of EDC3 protein (PMID 23301498)
- [Enzyme Inhibitors results in decreased activity of OGA protein] which results in increased O-linked glycosylation of EDC4 protein (PMID 23301498)
- [Enzyme Inhibitors results in decreased activity of OGA protein] which results in increased O-linked glycosylation of EEF1A1P5 protein (PMID 23301498)
- [Enzyme Inhibitors results in decreased activity of OGA protein] which results in increased O-linked glycosylation of EEF1B2 protein (PMID 23301498)
- [Enzyme Inhibitors results in decreased activity of OGA protein] which results in increased O-linked glycosylation of EEF1D protein (PMID 23301498)
- [Enzyme Inhibitors results in decreased activity of OGA protein] which results in increased O-linked glycosylation of EEF1E1 protein (PMID 23301498)
- [Enzyme Inhibitors results in decreased activity of OGA protein] which results in increased O-linked glycosylation of EEF1G protein (PMID 23301498)
- [Enzyme Inhibitors results in decreased activity of OGA protein] which results in increased O-linked glycosylation of EEF2 protein (PMID 23301498)
- [Enzyme Inhibitors results in decreased activity of OGA protein] which results in increased O-linked glycosylation of EFHD2 protein (PMID 23301498)
- [Enzyme Inhibitors results in decreased activity of OGA protein] which results in increased O-linked glycosylation of EHBP1 protein (PMID 23301498)
